# Cohesin acetylation
KEGG network element N01483, Homo sapiens
Type: Reference

Definition:
HDAC8 -| ESCO1,ESCO2 -- SMC3 -> CDCA5

Steps:
(1) HDAC8 inhibits ESCO1,ESCO2.
(2) ESCO1,ESCO2 binds SMC3.
(3) SMC3 activates CDCA5.

Genes:
  HDAC8; histone deacetylase 8 (GeneID 55869)
  ESCO1; establishment of sister chromatid cohesion N-acetyltransferase 1 (GeneID 114799)
  ESCO2; establishment of sister chromatid cohesion N-acetyltransferase 2 (GeneID 157570)
  SMC3; structural maintenance of chromosomes 3 (GeneID 9126)
  CDCA5; cell division cycle associated 5 (GeneID 113130)

Network maps:
  Chromosome cohesion and segregation (nt06512)

References:
  Boavida A et al. Functional Coupling between DNA Replication and Sister Chromatid Cohesion Establishment. Int J Mol Sci 22:2810 (2021) doi:10.3390/ijms22062810
  Krantz ID. Cohesin embraces new phenotypes. Nat Genet 46:1157-8 (2014) doi:10.1038/ng.3123
  Deardorff MA et al. HDAC8 mutations in Cornelia de Lange syndrome affect the cohesin acetylation cycle. Nature 489:313-7 (2012) doi:10.1038/nature11316
